MNXR136891: 3oxoacyl-acp synthase (c14:1(c5))

Reaction: cis-3-oxotetradec-4-enoyl-acp + CO2 + ACP = cis-dodec-3-enoyl-acp + Malonyl-acyl-carrierprotein-
Not balanced or not checked.
Compounds:
- cis-3-oxotetradec-4-enoyl-acp (MNXM10997; seedM:cpd16614)
- CO2 (MNXM13; chebi:16526), CO2, charge 0, SMILES O=C=O
- ACP (MNXM740696; seedM:cpd11493)
- cis-dodec-3-enoyl-acp (MNXM11101; seedM:cpd16608)
- Malonyl-acyl-carrierprotein- (MNXM731940; seedM:cpd11492)

The same reaction in each source database:
- ModelSEED rxn12314 (3oxoacyl-acp synthase (c14:1(c5)); C14:1(C5)-3OXOACP-SYNTHASE-RXN): Malonyl-acyl-carrierprotein- + cis-dodec-3-enoyl-acp = CO2 + ACP + cis-3-oxotetradec-4-enoyl-acp
